CDC25B (cell division cycle 25B)
Homo sapiens, DEPOD

Protein substrates and sites (1):
- CDK1 (cyclin dependent kinase 1): Thr-14, Tyr-15 KIGEGtYGVVY, IGEGTyGVVYK (in vitro); PMID 8440392, 8617791
